Organism: Salinispora tropica (strain ATCC BAA-916 / DSM 44818 / JCM 13857 / NBRC 105044 / CNB-440)

Member: Elongation factor P, gene efp (Strop_1849), UniProt A4X611
  Location: Cytoplasm
  Function: Involved in peptide bond synthesis. Stimulates efficient translation and peptide-bond synthesis on native or reconstituted 70S ribosomes in vitro. Probably functions indirectly by altering the affinity of the ribosome for aminoacyl-tRNA, thus increasing their reactivity as acceptors for peptidyl transferase.
  Evidence for the pathway: by sequence model

Pathway: polypeptide chain elongation (protein biosynthesis) in Salinispora tropica (strain ATCC BAA-916 / DSM 44818 / JCM 13857 / NBRC 105044 / CNB-440).
